One subsystem of OptFlux repository model iCAC490, a genome-scale metabolic model of Clostridium acetobutylicum ATCC 824: 2 reactions and 2 genes.

1. UDP-N-acetylmuramoyl-L-alanyl-D-glutamate:(L)-meso-2,6-, EC 6.3.2.13
   ATP + 0.48 H+ + meso-2,6-Diaminoheptanedioate + UDP-N-acetylmuramoyl-L-alanyl-D-glutamate <=> ADP + Orthophosphate + UDP-N-acetylmuramoyl-L-alanyl-D-gamma-glutamyl-meso-2,6-  (cytoplasm)
   Genes: Unassigned

2. UDP-N-acetylmuramoyl-L-alanyl-D-glutamyl-meso-2,6-, EC 6.3.2.10
   ATP + 0.45 H+ + D-Alanyl-D-alanine + UDP-N-acetylmuramoyl-L-alanyl-D-gamma-glutamyl-meso-2,6- <=> ADP + Orthophosphate + UDP-N-acetylmuramoyl-L-alanyl-D-glutamyl-6-carboxy-L-lysyl-D-alanyl-  (cytoplasm)
   Genes: CAC2128

Subsystem: lysine biosynthesis|peptidoglycan biosynthesis